EYA1: pathway-derived functional interactions
Reactome functional interaction network. Organism: Homo sapiens.

EYA1 acts on and is inhibited (-) by [activation, inhibition] FOXC1, FOXC2, ROBO2, SLIT2.
EYA1 is acted on by [catalysis] ATM, H2AX, H3-4, H4C1, KAT5, MRE11, NBN, RAD50.
EYA1 is functionally linked, without direction, to [same complex, shared input] HOXA11, HOXC11, HOXD11, PAX2.
EYA1 is functionally linked, without direction, to [same reaction] ITGA8, ITGB1, NPNT, SIX1, WNT11.